7,8-dihydroneopterin triphosphate biosynthesis in Dinoroseobacter shibae (strain DSM 16493 / NCIMB 14021 / DFL 12)

Class: Cofactor biosynthesis

Sub-pathway: 7,8-dihydroneopterin triphosphate from GTP
Step 1 of 1: GTP cyclohydrolase FolE2, gene folE2 (Dshi_2411), UniProt A8LS52, EC 3.5.4.16
  GTP + H2O = 7,8-dihydroneopterin 3'-triphosphate + formate + H(+) [RHEA:17473]
  Function: Converts GTP to 7,8-dihydroneopterin triphosphate.
  Evidence for the pathway: by sequence model
